tributyltin
Gobiocypris rarus, Comparative Toxicogenomics Database, MeSH C011559

Tributyltin results in increased expression of mRNA:
- ATF4A, EIF2AK3 (PMID 25499138)

Tributyltin results in decreased expression of mRNA:
- XBP1 (PMID 25499138)

Effects on cell and tissue processes:
- tributyltin results in increased positive regulation of PERK-mediated unfolded protein response, in Tissues (PMID 25499138)
- tributyltin results in decreased positive regulation of P-type sodium:potassium-exchanging transporter activity, in Tissues (PMID 25499138)
- tributyltin results in decreased positive regulation of RNA biosynthetic process, in Tissues (PMID 25499138)
